MNXR161475: Phospholipid: diacylglycerol acyltransferase (16:1(9Z)/16:0/20:5(5Z,8Z,11Z,14Z,17Z))

Reaction: 1,2-Diacyl-sn-glycerol(16:1(9Z)/16:0) (MNXM1091520) + Phosphatidylcholine(18:2(9Z,12Z)/20:5(5Z,8Z,11Z,14Z,17Z)) (MNXM1093789) = 1-18:2(9Z,12Z)-2-lysophosphatidylcholine (MNXM1091653) + Triacylglycerol (16:1(9Z)/16:0/20:5(5Z,8Z,11Z,14Z,17Z)) (MNXM1094193)
Not balanced or not checked.
Compounds:
- 1,2-Diacyl-sn-glycerol(16:1(9Z)/16:0) (MNXM1091520; biggM:12dgr1619Z160)
- Phosphatidylcholine(18:2(9Z,12Z)/20:5(5Z,8Z,11Z,14Z,17Z)) (MNXM1093789; biggM:pc182n6205n3)
- 1-18:2(9Z,12Z)-2-lysophosphatidylcholine (MNXM1091653; biggM:1agpc182)
- Triacylglycerol (16:1(9Z)/16:0/20:5(5Z,8Z,11Z,14Z,17Z)) (MNXM1094193; biggM:tag1619Z160205n3)

The same reaction in each source database:
- BiGG PLDAGAT_HDE_PALM_EPA_PC_8_c (Phospholipid: diacylglycerol acyltransferase (16:1(9Z)/16:0/20:5(5Z,8Z,11Z,14Z,17Z))): 1-18:2(9Z,12Z)-2-lysophosphatidylcholine + Triacylglycerol (16:1(9Z)/16:0/20:5(5Z,8Z,11Z,14Z,17Z)) = 1,2-Diacyl-sn-glycerol(16:1(9Z)/16:0) + Phosphatidylcholine(18:2(9Z,12Z)/20:5(5Z,8Z,11Z,14Z,17Z))
